SOCS4 (suppressor of cytokine signaling 4)
Signalling relations curated in SPIKE. Organism: Homo sapiens.

- Member of: SOCS (family)
- Interacts with: ELOC (Y2H) [PMID 16643902]